MNXR192684: archaetidylserine hydrogenase

Reaction: 2,3-O-phytanyl-sn-glycero-1-phosphoserine (MNXM1106786) + 8 NADP(+) (MNXM5) = 8 NADPH (MNXM738702) + 2,3-di-O-geranylgeranyl-sn-glyceroserine (MNXM91060)
Not balanced or not checked.
Compounds:
- 2,3-O-phytanyl-sn-glycero-1-phosphoserine (MNXM1106786; seedM:cpd15861)
- NADP(+) (MNXM5; chebi:58349), C21H25N7O17P3, charge -3, SMILES NC(=O)C1=CC=C[N+]([C@@H]2O[C@H](COP(=O)([O-])OP(=O)([O-])OC[C@H]3O[C@@H](N4C=NC5=C4N=CN=C5N)[C@H](OP(=O)([O-])[O-])[C@@H]3O)[C@@H](O)[C@H]2O)=C1
- NADPH (MNXM738702; chebi:57783), C21H26N7O17P3, charge -4, SMILES NC(=O)C1=CN([C@@H]2O[C@H](COP(=O)([O-])OP(=O)([O-])OC[C@H]3O[C@@H](N4C=NC5=C4N=CN=C5N)[C@H](OP(=O)([O-])[O-])[C@@H]3O)[C@@H](O)[C@H]2O)C=CC1
- 2,3-di-O-geranylgeranyl-sn-glyceroserine (MNXM91060; biggM:dgggps)

The same reaction in each source database:
- ModelSEED rxn10444 (archaetidylserine hydrogenase; ATSH): 8 NADPH + 8 H+ + 2,3-di-O-geranylgeranyl-sn-glyceroserine = 8 NADP + 2,3-O-phytanyl-sn-glycero-1-phosphoserine
